CPD-19886 (cpd36541) in ModelSEED biochemistry

formula C23H36O23PR2, charge -1; SMILES *C(=O)OC[C@H](COP(=O)([O-])O[C@@H]1[C@H](O[C@H]2O[C@H](CO)[C@@H](O)[C@H](O)[C@@H]2O)[C@H](O)[C@@H](O)[C@H](O)[C@H]1O[C@H]1O[C@H](CO)[C@@H](O)[C@H](O)[C@@H]1O)OC(*)=O

Synonyms: PIM2; a 2,6-O-bis(alpha-D-mannopyranosyl)-1-phosphatidyl-1D-myo-inositol; a 2,6-di-O-(alpha-D-mannosyl)-1-phosphatidyl-1D-myo-inositol

MetaCyc CPD-19886; ChEBI 136624

Formed in:
- GDP-mannose + 1-phosphatidyl-myo-inositol 2-mannose <=> GDP + H+ + CPD-19886 (rxn43234, EC 2.4.1.346)
Consumed in:
- ACYL-COA + CPD-19886 <=> CoA + Phosphatidyl-myo-inositol-Man-6-acyl-Man (rxn47658)
- CPD-19886 + an acyl-CoA <=> CoA + Phosphatidyl-myo-inositol-Man-6-acyl-Man (rxn53312)